GRM3 (glutamate receptor, metabotropic 3)
Signalling relations curated in SPIKE. Organism: Homo sapiens.

Member of: GLUTAMATE receptors (family)